Pathway: riboflavin biosynthesis
Organism: Xylella fastidiosa (strain M23)

Class: Cofactor biosynthesis

Sub-pathway: riboflavin from 2-hydroxy-3-oxobutyl phosphate and 5-amino-6-(D-ribitylamino)uracil
Step 1 of 2: 6,7-dimethyl-8-ribityllumazine synthase, gene ribH (XfasM23_1845), UniProt B2I8Q5, EC 2.5.1.78
  (2S)-2-hydroxy-3-oxobutyl phosphate + 5-amino-6-(D-ribitylamino)uracil = 6,7-dimethyl-8-(1-D-ribityl)lumazine + phosphate + 2 H2O + H(+) [RHEA:26152]
  Evidence for the pathway: by sequence model
